Target: XPO1
Organism: Homo sapiens
Identifier: O14980
Protein name: Exportin-1

Regulation collected from pathway and interaction resources:
1. RAN (GTP-binding nuclear protein Ran) activates XPO1 [BioGRID, HINT, HPRD, SIGNOR, Wang; PMID 21909257, 32585100, 9323133, 10779340, 10944119, 23729730, 26489467, 27613868, 33682791, 35271311, 31075303]
2. NUP214 (Nuclear pore complex protein Nup214) activates XPO1 [HINT, HPRD, Wang; PMID 27613868, 35271311, 11551912]
3. RANBP3 (Ran-binding protein 3) activates XPO1 [HINT, HPRD, Wang; PMID 11425870, 12176322, 35271311]
4. NUP62 (Nuclear pore glycoprotein p62) activates XPO1 [HINT, HPRD, Wang; PMID 10330396, 35271311]
5. NUP88 (Nuclear pore complex protein Nup88) activates XPO1 [HINT, Wang; PMID 33961781, 35271311]
6. RANBP2 (E3 SUMO-protein ligase RanBP2) activates XPO1 [HINT, HPRD, Wang; PMID 10601307, 35271311]
7. STK38 (Serine/threonine-protein kinase 38) activates XPO1 [PhosphoSite, REACH, SIGNOR; PMID 31544310, 33082313]
8. SUMO1 (Small ubiquitin-related modifier 1) activates XPO1 [HINT, Wang; PMID 23825024, 35271311]
9. ATM (Serine-protein kinase ATM) acts on XPO1 [SPIKE; PMID 17525332]
10. CDK1 (Cyclin-dependent kinase 1) acts on XPO1 [PhosphoSite, iPTMnet; PMID 23729730]
11. MAPK6 (Mitogen-activated protein kinase 6) acts on XPO1 [HPRD, PhosphoPoint; PMID 12915405]
12. NUP153 (Nuclear pore complex protein Nup153) activates XPO1 [HPRD, Wang; PMID 10202161]
13. NUP50 (Nuclear pore complex protein Nup50) activates XPO1 [HPRD, Wang; PMID 10891499]
14. Signalling regulators without a cited paper, each activates XPO1: AAAS, CSNK1E, DDR1, DYRK2, NUP155, NUP188, NUP205, NUP210, NUP35, NUP42, NUP43, NUP85, NUP93, NUP98, PDPK1, POM121, PTK6, RAE1, RANGAP1, SEH1L, TBK1, TPR, UBE2I [Wang]; CDK4, CLK2, MAPK8, MAPK9, PRKACA, RPS6KA2, STK17A, TGFBR2, UHMK1 [PhosphoNetworks, Wang]
15. TP53 (Cellular tumor antigen p53) represses transcription of XPO1 [ExTRI, TRRUST, DoRothEA confidence D; PMID 21683812, 22284678, 24766216]
16. AR (Androgen receptor) regulates transcription of XPO1 [HTRIdb; PMID 20610535]
17. E2F4 (Transcription factor E2F4) regulates transcription of XPO1 [HTRIdb, PAZAR, ReMap, DoRothEA confidence B; PMID 17531812]
18. FOXP3 (Forkhead box protein P3) regulates transcription of XPO1 [HTRIdb; PMID 20554955]
19. MYC (Myc proto-oncogene protein) induces transcription of XPO1 [TRRUST, DoRothEA confidence D; PMID 22284678]
20. hsa-let-7f-2-3p targets the mRNA of XPO1 [miRTarBase; PMID 31570982]
21. 71481097 inhibits XPO1 [CancerDrugsDB, SIGNOR; PMID 30510142]
22. 71492799 inhibits XPO1 [SIGNOR; PMID 30541831]
23. Phosphorylation at Ser391 by CDK1 [PhosphoSite]
24. Phosphorylation at Ser1055 by STK38 [PhosphoSite, REACH, SIGNOR; PMID 31544310, 33082313]
25. Binding partners, no direction known: ADAR [BioGRID, HPRD; PMID 11604520]; BECN1 [HPRD, SPIKE; PMID 11309306, 16713569]; BIRC5 [HPRD, SPIKE; PMID 17099693]; CDKN1B [BioGRID, HINT, HPRD; PMID 11889117, 12529437]; CFTR [HINT, SPIKE; PMID 17110338, 26618866, 29924966, 17145710]; CIITA [BioGRID, HPRD; PMID 12517958]; CRK [HPRD, SPIKE; PMID 11839808, 16713569]; EIF5A [BioGRID, HPRD; PMID 10381392]; FOXO4 [HPRD, InnateDB, SPIKE; PMID 11313479]; IRF5 [HPRD, InnateDB; PMID 15556946]; NFE2L2 [SPIKE; PMID 16513647]; NMD3 [HINT, HPRD; PMID 12724356, 19339969]; PHB1 [HPRD, SPIKE; PMID 16319068, 17145710]; RANBP1 [BioGRID, HINT; PMID 10601307, 10779340]; SMURF1 [CancerCellMap, Cui2007, HPRD, NetPath, Wang; PMID 12519765]; SNUPN [DIP, HINT, HPRD, IntAct; PMID 19339969, 19339972, 23850451, 10209022, 26489467]; XPO1 [HINT, HPRD, NetPath; PMID 11425870, 15574331, 12519765]

Intercellular roles and location: intracellular, receptor
NetPath pathways: Fibroblast growth factor-1 (FGF1); Transforming growth factor beta (TGF-beta) receptor
SignaLink pathways: TGF